Dimethylallyl diphosphate biosynthesis in Campylobacter jejuni subsp. jejuni serotype O:2 (strain ATCC 700819 / NCTC 11168)

Class: Isoprenoid biosynthesis

Sub-pathway: dimethylallyl diphosphate from (2E)-4-hydroxy-3-methylbutenyl diphosphate
Step 1 of 1: 4-hydroxy-3-methylbut-2-enyl diphosphate reductase, gene ispH (Cj0894c), UniProt P0C632, EC 1.17.7.4
  isopentenyl diphosphate + 2 oxidized [2Fe-2S]-[ferredoxin] + H2O = (2E)-4-hydroxy-3-methylbut-2-enyl diphosphate + 2 reduced [2Fe-2S]-[ferredoxin] + 2 H(+) [RHEA:24488]
  dimethylallyl diphosphate + 2 oxidized [2Fe-2S]-[ferredoxin] + H2O = (2E)-4-hydroxy-3-methylbut-2-enyl diphosphate + 2 reduced [2Fe-2S]-[ferredoxin] + 2 H(+) [RHEA:24825]
  Cofactors: [4Fe-4S] cluster
  Evidence for the pathway: by sequence model
